Pathway figure: Schematic diagram showing the mechanisms underlying the anti-cancer effects of Poncirin
Paper: Poncirin Induces Apoptosis in AGS Human Gastric Cancer Cells through Extrinsic Apoptotic Pathway by up-Regulation of Fas Ligand. Venu Venkatarame Gowda Saralamma, et al. Int J Mol Sci. 2015 Sep;16(9):22676-22691. PMC4613330, F7
Possible Homo sapiens genes, matched automatically to the figure's text: APAF1, PARP3, PARP1, TIPARP, TNKS, PARP16, BAK1, BAX, PARP14, PARP11, PARP8, PARP4, PARP2, PARP10, PARP9, PARP12, PARP15, FASLG, PARP6, TNKS2

Caption: Schematic diagram showing the mechanisms underlying the anti-cancer effects of Poncirin. Poncirin induced apoptosis by up-regulating FasL, and then activated caspase-8 and -3, which subsequently activated cleavage of PARP and DNA fragmentation. Poncirin does not alter MMP (ΔΨm) and mitochondrial regulatory proteins in AGS cells. Taken together, this study suggests that Poncirin induced apoptosis through extrinsic pathways in AGS cells, which is independent of mitochondrial apoptotic pathway. (→ indicates activation, indicates inhibition, --- indicates indirect or multiple pathways, × indicates pathway blocked).
